(6E)-9-methyldec-6-enoyl-CoA (cpd48054) in ModelSEED biochemistry

formula C32H50N7O17P3S, charge -4, mass 929.765; SMILES CC(C)/C=C/CCCCCC(=O)SCCNC(=O)CCNC(=O)[C@H](O)C(C)(C)COP(=O)([O-])OP(=O)([O-])OC[C@H]1O[C@@H](n2cnc3c(N)ncnc32)[C@H](O)[C@@H]1OP(=O)([O-])[O-]; InChIKey OSLQCFMOHZAQEJ-LFGUNSOXSA-J

MetaCyc CPD-23344

Formed in:
- ATP + CoA + (6E)-9-methyldec-6-enoate <=> ADP + Phosphate + (6E)-9-methyldec-6-enoyl-CoA (rxn60202)
Consumed in:
- Vanillylamine + (6E)-9-methyldec-6-enoyl-CoA <=> CoA + H+ + Homocapsaicin (rxn60457)